Complex: Cask-Dlg1 complex
Species: Mus musculus
Database: CORUM
Synonyms: Cask-SAP97 complex
Functions: protein targeting; protein transport; anisotropic cell growth; axis specification
Cell line: MDCK cells, epithelium
Purification: coimmunoprecipitation
Reference: PMID 12351654

Subunits (2):
- Cask (calcium/calmodulin dependent serine protein kinase): Peripheral plasma membrane protein CASK
- Dlg1 (discs large MAGUK scaffold protein 1): Disks large homolog 1
